General transcriptional corepressor CYC8 (CYC8, UniProt P14922)

Organism: Saccharomyces cerevisiae S288C

Function:
Acts as component of the CYC8-TUP1 corepressor complex which is involved in the repression of many genes in a wide variety of physiological processes including heme-regulated and catabolite repressed genes. May also be involved in the derepression of at least some target genes. The complex is recruited to target genes by interaction with DNA-bound transcriptional repressors, like MATALPHA2, MIG1, RFX1 and SKO1. The complex recruits histone deacetylases to produce a repressive chromatin structure, interacts with hypoacetylated N-terminal tails of histones H3 and H4 that have been programmed for repression by the action of histone deacetylases and interferes directly with the transcriptional machinery by associating with the RNA polymerase II mediator complex. - UniProt

Regulation:
Phosphorylated CRE-binding bZIP protein SKO1 activates (+) General transcriptional corepressor CYC8